regulation of eif2

Organism: Homo sapiens
Source: BioCarta (as imported by the Pathway Interaction Database) eif2pathway

Outcomes:
- apoptosis: positive regulators: EIF-2-alpha(P)/EIF-2-beta/EIF-2-gamma/EIF-2B

Steps (the source gives no order; links and order are inferred where one step's product is used by another):

Reaction 1
Reaction: EIF-2-beta/EIF-2-gamma/EIF-2-alpha (+1) -> EIF-2
Catalysed by: PP1 (NPY4R)
Where:
  EIF-2-beta/EIF-2-gamma/EIF-2-alpha (+1) = complex of EIF2-gamma (EIF2S3), EIF-2-beta (EIF2S2), EIF-2-alpha (EIF2S1) {active}
  EIF-2 = complex of EIF2-gamma (EIF2S3), EIF-2-beta (EIF2S2), EIF-2-alpha (EIF2S1)
Leads to: step 14, step 12, step 2, step 10, step 7

Reaction 2
Reaction: EIF-2 + guanosine 5`-triphosphate -> EIF-2 {active} + nucleoside diphosphate
Catalysed by: EIF-2B (EIF2B5)
Where:
  EIF-2 {active} = complex of EIF2-gamma (EIF2S3), EIF-2-beta (EIF2S2), EIF-2-alpha (EIF2S1)
Leads to: step 5, step 3, step 4

Reaction 3
Reaction: EIF-2 {active} -> EIF-2
Catalysed by: eIF5
Leads to: step 14, step 12, step 2, step 10, step 7

Reaction 4
Reaction: EIF-2 {active} -> EIF-2
Leads to: step 14, step 12, step 2, step 10, step 7

Reaction 5: Complex assembly
Reaction: 40s Ribosome subunit + Met-tRNA -> 43S Ribosome
Catalysed by: EIF-2 {active}
Where:
  43S Ribosome = complex of 40s Ribosome subunit, Met-tRNA

Reaction 6
Reaction: HRI (EIF2AK1) -> HRI (EIF2AK1) {active}
Positive regulators: the process heme deficiency
Leads to: step 7

Reaction 7
Reaction: EIF-2 -> EIF-2-beta/EIF-2-gamma/EIF-2-alpha (+1)
Catalysed by: HRI (EIF2AK1) {active}

Reaction 8: Complex assembly
Reaction: EIF-2B (EIF2B5) + EIF-2-beta/EIF-2-gamma/EIF-2-alpha (+1) -> EIF-2-alpha(P)/EIF-2-beta/EIF-2-gamma/EIF-2B
Where:
  EIF-2-alpha(P)/EIF-2-beta/EIF-2-gamma/EIF-2B = complex of EIF2-gamma (EIF2S3), EIF-2-beta (EIF2S2), EIF-2B (EIF2B5), EIF-2-alpha (EIF2S1) {active}
Leads to: apoptosis

Reaction 9
Reaction: EIF2AK3 -> EIF2AK3 {active}
Positive regulators: the process response to stress
Leads to: step 10

Reaction 10
Reaction: EIF-2 -> EIF-2-beta/EIF-2-gamma/EIF-2-alpha (+1)
Catalysed by: EIF2AK3 {active}

Reaction 11
Reaction: PRKR (EIF2AK2) -> PRKR (EIF2AK2) {active}
Positive regulators: the process viral genome expression
Leads to: step 12

Reaction 12
Reaction: EIF-2 -> EIF-2-beta/EIF-2-gamma/EIF-2-alpha (+1)
Catalysed by: PRKR (EIF2AK2) {active}

Reaction 13
Reaction: EIF2AK4 -> EIF2AK4 {active}
Positive regulators: the process cellular response to starvation
Leads to: step 14

Reaction 14
Reaction: EIF-2 -> EIF-2-beta/EIF-2-gamma/EIF-2-alpha (+1)
Catalysed by: EIF2AK4 {active}

Reaction 15
Reaction: GSK3-beta (GSK3B) -> GSK3-beta (GSK3B) {inactive}
Catalysed by: GF

Reaction 16
Reaction: EIF-2B (EIF2B5) -> EIF-2B (EIF2B5) {inactive}
Catalysed by: GSK3-beta (GSK3B)

Members (11): EIF2AK1, EIF2AK2, EIF2AK3, EIF2AK4, EIF2B5, EIF2S1, EIF2S2, EIF2S3, EIF5, GSK3B, NPY4R